uncharacterized protein
KEGG ortholog K09959

## Functional classification
  KEGG Orthology (KO) > Not Included in Pathway or Brite > Poorly characterized > Function unknown

## Genes in model organisms
  Mycobacterium tuberculosis H37Rv: Rv0459

## Cross-references
  COG: COG3564
